# 1-(1-Alkenyl)-sn-glycero-3-phosphate
KEGG compound C15646

## Properties
* Formula: C5H10O6PR

## Reactions
* 1-(1-Alkenyl)-sn-glycero-3-phosphate + Acyl-CoA <=> 2-Acyl-1-(1-alkenyl)-sn-glycero-3-phosphate + CoA (R07382, EC 2.3.1.-)
* 1-(1-Alkenyl)-sn-glycero-3-phosphoethanolamine + H2O <=> 1-(1-Alkenyl)-sn-glycero-3-phosphate + Ethanolamine (R07388, EC 3.1.4.39)

## Pathways
* Ether lipid metabolism (map00565)
* Metabolic pathways (map01100)

## Classification
* Lipids > GP  Glycerophospholipids > GP10 Glycerophosphates > GP1007 1Z-alkenylglycerophosphates

## Comment
* Generic compound in reaction hierarchy

## Cross-references
* PubChem: 17396636
